MNXR129798: reaction in the MetaNetX namespace

Reaction: 2-Bromoethanol = H(+) + oxirane + bromide
Mass and charge balanced.
Compounds:
- 2-Bromoethanol (MNXM164117; sabiorkM:21353), C2H5BrO, charge 0, SMILES OCCBr
- H(+) (MNXM1; mnx:PROTON), H, charge 1, SMILES [H+]
- oxirane (MNXM2550; chebi:27561), C2H4O, charge 0, SMILES C1CO1
- bromide (MNXM740736; chebi:15858), Br, charge -1, SMILES [Br-]
EC numbers: 3.8.1

The same reaction in each source database:
- SABIO-RK 10524: 2-Bromoethanol = Ethylene oxide + Hydrobromic acid
